Pigment biosynthesis in Metarhizium brunneum (strain ARSEF 3297)

Class: Pigment biosynthesis

Member: Laccase 1, gene Mlac1, UniProt A0A0B4F5S2, EC 1.10.3.-
  Cofactors: Cu cation
  Location: Cell surface
  Function: Laccase; part of the Pks1 gene cluster that mediates the biosynthesis of an anthraquinone derivative pigment that contributes to conidial pigmentation that provides protection from UV radiation, heat and cold stress (PubMed:29958281). The polyketide synthase Pks1 produces 1-acetyl-2,4,6,8-tetrahydroxy-9,10-anthraquinone though condensation of acetyl-CoA with malonyl-CoA (Probable). The dehydratase EthD and the laccase Mlac1 further convert the anthraquinone derivative into the final conidial pigment (Probable).
  Evidence for the pathway: curator inference (PMID:29958281)
